Relations of Homo sapiens SLC2A2 in PathBank, through Pathway Commons
These relations were computed from reaction records, so a cited paper may support only one of the underlying steps.

SLC2A2 catalyses a step that follows the step catalysed by G6PC1.
SLC2A2 catalyses a step that precedes the step catalysed by B4GALT1; G6PC1; SLC2A1 [PMID 1701966, 1756912, 1918382, 2182619, 2656669, 3103217 and 48 more]; SLC2A4.